EIF2AK3
Type: protein
Organism: Homo sapiens
Identifier: Q9NZJ5
Protein name: Eukaryotic translation initiation factor 2-alpha kinase 3

Targets:
1. EIF2AK3 up-regulates the activity of DLG4 by phosphorylation at Thr19. PMID 28522733
2. EIF2AK3 up-regulates EIF2AK3 by phosphorylation at Tyr619. PMID 17998206
3. EIF2AK3 up-regulates the activity of OGT by phosphorylation. PMID 33592173
4. EIF2AK3 down-regulates the activity of EIF2S1 by phosphorylation at Ser52. PMID 31226023, PMID 30070006, PMID 25660019
5. EIF2AK3 down-regulates EIF2S1 by phosphorylation at Ser52. PMID 17998206
6. EIF2AK3 down-regulates the activity of PPP3CA by phosphorylation. PMID 20700529
7. EIF2AK3 up-regulates the quantity of PPP1R15A by transcriptional regulation. PMID 11381086